A KEGG ortholog group

## Reactions catalysed
GTP + D-Mannose 1-phosphate <=> Diphosphate + GDP-mannose (R00885)
D-Mannose 6-phosphate <=> D-Mannose 1-phosphate (R01818)

## Pathways
Fructose and mannose metabolism (map00051)
Amino sugar and nucleotide sugar metabolism (map00520)
O-Antigen nucleotide sugar biosynthesis (map00541)
Metabolic pathways (map01100)
Biosynthesis of secondary metabolites (map01110)
Biosynthesis of nucleotide sugars (map01250)

## Modules
GDP-Man biosynthesis, Fru-6P => GDP-Man (M01000)
GDP-D-Rha4N biosynthesis, Fru-6P => GDP-D-Rha4N (M01006)
GDP-Man biosynthesis, Man => GDP-Man (M01015)

## Functional classification
Enzymes > 2. Transferases > 2.7  Transferring phosphorus-containing groups > 2.7.7  Nucleotidyltransferases > 2.7.7.13  mannose-1-phosphate guanylyltransferase
Enzymes > 5. Isomerases > 5.4  Intramolecular transferases > 5.4.2  Phosphotransferases (phosphomutases) > 5.4.2.8  phosphomannomutase

The ortholog described above: mannose-1-phosphate guanylyltransferase / phosphomannomutase
KEGG ortholog K16881
EC: 2.7.7.13, 5.4.2.8

## Genes in model organisms
Synechocystis sp. PCC 6803: sll1496

## Cross-references
COG: COG1208 COG1109
GO: 0004475 0004615
